Caption: Schematic of carbon source uptake and degradation pathways in H. volcanii. The semiphosphorylative Entner-Doudoroff pathway for glucose degradation is shown at the left (green box), the modified Embden-Meyerhoff pathway for fructose use is shown in the center (blue box), and glycerol degradation (purple box) is shown at the right. The thick gray line represents the membrane boundary between the outside and inside of the cell. Numbered reactions correspond to genes and enzymes with corresponding references to experimental evidence in the table at the bottom. Reactions with multiple arrows represent pathways with multiple reactions not of focus in this study. PEP, phosphoenolpyruvate; PTSFRU, fructose-specific phosphotransferase transport system; F1P, fructose-1-phosphate; FBP, fructose-1,6-bisphosphate; GAP, glyceraldehyde-3-phosphate; 1,3BPG, 1,3-bisphosphoglycerate; 3PG, 3-phosphoglycerate; DHAP, dihydroxyacetone phosphate; KDG, 2-keto-3-deoxy-gluconate; EIIC, enzyme IIC; NA, not applicable.
Paper: GlpR Is a Direct Transcriptional Repressor of Fructose Metabolic Genes in Haloferax volcanii. Jonathan H. Martin, et al. J Bacteriol. 2018 Sep 1;200(17):e00244-18. PMC6088158, F1
Pathway figure: Schematic of carbon source uptake and degradation pathways in H
